RPL6B (SGD:S000004440)
GO-CAM causal activity model. Organism: Saccharomyces cerevisiae S288C.

Annotated activities:
- RPL6B has RNA binding [PMID 6337137]
- RPL6B acts in cytoplasmic translation [PMID 18782943]
- RPL6B acts in ribosomal large subunit assembly [PMID 3282992]
- RPL6B has structural constituent of ribosome [PMID 18782943]
Other statements:
- RPL6B (part of cytosolic large ribosomal subunit) [PMID 18782943]